Pathway: fatty acid biosynthesis
Organism: Xylella fastidiosa (strain M23)

Class: Lipid metabolism

Member: Acyl carrier protein, gene acpP (XfasM23_1587), UniProt B2I798
  Location: Cytoplasm
  Function: Carrier of the growing fatty acid chain in fatty acid biosynthesis.
  Evidence for the pathway: by sequence model
Member: 3-hydroxydecanoyl-[acyl-carrier-protein] dehydratase, gene fabA (XfasM23_1660), UniProt B2I7H0, EC 4.2.1.59, 5.3.3.14
  a (3R)-hydroxyacyl-[ACP] = a (2E)-enoyl-[ACP] + H2O [RHEA:13097]
  (3R)-hydroxydecanoyl-[ACP] = (2E)-decenoyl-[ACP] + H2O [RHEA:41860]
  (2E)-decenoyl-[ACP] = (3Z)-decenoyl-[ACP] [RHEA:23568]
  Location: Cytoplasm
  Function: Necessary for the introduction of cis unsaturation into fatty acids. Catalyzes the dehydration of (3R)-3-hydroxydecanoyl-ACP to E-(2)-decenoyl-ACP and then its isomerization to Z-(3)-decenoyl-ACP. Can catalyze the dehydratase reaction for beta-hydroxyacyl-ACPs with saturated chain lengths up to 16:0, being most active on intermediate chain length.
  Evidence for the pathway: by sequence model
